Enzyme class EC 2.8.1.-: Transferases > Transferring sulfur-containing groups > Sulfurtransferases

Members:

- EC 2.8.1.1: thiosulfate sulfurtransferase. thiosulfate + hydrogen cyanide = thiocyanate + sulfite + 2 H(+)
- EC 2.8.1.2: 3-mercaptopyruvate sulfurtransferase. 2-oxo-3-sulfanylpropanoate + [thioredoxin]-dithiol = [thioredoxin]-disulfide + hydrogen sulfide + pyruvate + H(+)
- EC 2.8.1.3: thiosulfate--thiol sulfurtransferase. thiosulfate + 2 glutathione = glutathione disulfide + hydrogen sulfide + sulfite + 2 H(+)
- EC 2.8.1.4: tRNA uracil 4-sulfurtransferase. [ThiI sulfur-carrier protein]-S-sulfanyl-L-cysteine + a uridine in tRNA + 2 reduced [2Fe-2S]-[ferredoxin] + ATP + H(+) = [ThiI sulfur-carrier protein]-L-cysteine + a 4-thiouridine in tRNA + 2 oxidized [2Fe-2S]-[ferredoxin] + AMP + diphosphate
- EC 2.8.1.5: thiosulfate--dithiol sulfurtransferase. dithioerythritol + thiosulfate = cis-1,2-dithiane-4,5-diol + hydrogen sulfide + sulfite + 2 H(+)
- EC 2.8.1.6: biotin synthase. (4R,5S)-dethiobiotin + (sulfur carrier)-SH + 2 reduced [2Fe-2S]-[ferredoxin] + 2 S-adenosyl-L-methionine = (sulfur carrier)-H + biotin + 2 5'-deoxyadenosine + 2 L-methionine + 2 oxidized [2Fe-2S]-[ferredoxin]
- EC 2.8.1.7: cysteine desulfurase. (sulfur carrier)-H + L-cysteine = (sulfur carrier)-SH + L-alanine
- EC 2.8.1.8: lipoyl synthase. [[Fe-S] cluster scaffold protein carrying a second [4Fe-4S](2+) cluster] + N(6)-octanoyl-L-lysyl-[protein] + 2 oxidized [2Fe-2S]-[ferredoxin] + 2 S-adenosyl-L-methionine + 4 H(+) = [[Fe-S] cluster scaffold protein] + N(6)-[(R)-dihydrolipoyl]-L-lysyl-[protein] + 4 Fe(3+) + 2 hydrogen sulfide + 2 5'-deoxyadenosine + 2 L-methionine + 2 reduced [2Fe-2S]-[ferredoxin]
- EC 2.8.1.9: molybdenum cofactor sulfurtransferase. Mo-molybdopterin + L-cysteine + AH2 = thio-Mo-molybdopterin + L-alanine + A + H2O
- EC 2.8.1.10: thiazole synthase. [ThiS sulfur-carrier protein]-C-terminal-Gly-aminoethanethioate + 2-iminoacetate + 1-deoxy-D-xylulose 5-phosphate = [ThiS sulfur-carrier protein]-C-terminal Gly-Gly + 2-[(2R,5Z)-2-carboxy-4-methylthiazol-5(2H)-ylidene]ethyl phosphate + 2 H2O + H(+)
- EC 2.8.1.11: molybdopterin synthase sulfurtransferase. [molybdopterin-synthase sulfur-carrier protein]-C-terminal Gly-Gly-AMP + S-sulfanyl-L-cysteinyl-[cysteine desulfurase] + AH2 = [molybdopterin-synthase sulfur-carrier protein]-C-terminal-Gly-aminoethanethioate + L-cysteinyl-[cysteine desulfurase] + A + AMP + 2 H(+)
- EC 2.8.1.12: molybdopterin synthase. 2 [molybdopterin-synthase sulfur-carrier protein]-C-terminal-Gly-aminoethanethioate + cyclic pyranopterin phosphate + H2O = molybdopterin + 2 [molybdopterin-synthase sulfur-carrier protein]-C-terminal Gly-Gly + 2 H(+)
- EC 2.8.1.13: tRNA-uridine 2-sulfurtransferase. S-sulfanyl-L-cysteinyl-[protein] + uridine(34) in tRNA + AH2 + ATP = 2-thiouridine(34) in tRNA + L-cysteinyl-[protein] + A + AMP + diphosphate + H(+)
- EC 2.8.1.14: tRNA-5-taurinomethyluridine 2-sulfurtransferase. 5-taurinomethyluridine(34) in tRNA + S-sulfanyl-L-cysteinyl-[protein] + AH2 + ATP = 5-taurinomethyl-2-thiouridine(34) in tRNA + L-cysteinyl-[protein] + A + AMP + diphosphate + H(+)
- EC 2.8.1.15: tRNA-5-methyluridine(54) 2-sulfurtransferase. [TtuB sulfur-carrier protein]-C-terminal-Gly-aminoethanethioate + 5-methyluridine(54) in tRNA + ATP + H2O = [TtuB sulfur-carrier protein]-C-terminal Gly-Gly + 5-methyl-2-thiouridine(54) in tRNA + AMP + diphosphate + H(+)
- EC 2.8.1.16: L-aspartate semialdehyde sulfurtransferase. L-aspartate 4-semialdehyde + reduced 2[4Fe-4S]-[ferredoxin] + hydrogen sulfide + 3 H(+) = oxidized 2[4Fe-4S]-[ferredoxin] + L-homocysteine + H2O
- EC 2.8.1.n1: Transferred entry: 2.8.1.11 (molybdopterin synthase sulfurtransferase)
